A biochemical reaction

## Equation
Naringenin + Oxygen + [Reduced NADPH---hemoprotein reductase] <=> 2-Hydroxy-2,3-dihydrogenistein + H2O + [Oxidized NADPH---hemoprotein reductase]

## Compounds
  H2O (C00001, H2O)
  Oxygen (C00007, O2)
  Naringenin (C00509, C15H12O5)
  [Reduced NADPH---hemoprotein reductase] (C03024)
  [Oxidized NADPH---hemoprotein reductase] (C03161)
  2-Hydroxy-2,3-dihydrogenistein (C12631, C15H12O6)

## Substrate-product pairs
  Naringenin / 2-Hydroxy-2,3-dihydrogenistein (RC01837)

## Pathways
  Isoflavonoid biosynthesis (map00943)
  Metabolic pathways (map01100)
  Biosynthesis of secondary metabolites (map01110)

## Modules
  Isoflavone biosynthesis, liquiritigenin/naringenin => daidzein/genistein (M00941)

The reaction described above: naringenin,[reduced NADPH---hemoprotein reductase]:oxygen oxidoreductase (hydroxylating, aryl migration)
KEGG reaction R07778

## Enzymes
  2-hydroxyisoflavanone synthase (EC 1.14.14.87)

## Orthologs
  2-hydroxyisoflavanone synthase (CYP93C, K13257)

## Cross-references
  RHEA: 35490
